TMEM259 (chromosome 19 open reading frame 6)
Signalling relations curated in SPIKE. Organism: Homo sapiens.

Interacts with: ARSL (Y2H) [PMID 17145710]